PLXNB3 (plexin B3)
Signalling relations curated in SPIKE. Organism: Homo sapiens.

- Interacts with: MAGI2 (Y2H) [PMID 17145710]; CUL7 (Y2H) [PMID 12421765, 17145710]; ACTRT1 (Y2H) [PMID 12421765]; SPOCK2 (Y2H) [PMID 17145710]; MST1R (IP) [PMID 15184888]; CUL9 (Y2H) [PMID 12421765]; BTBD3 (Y2H) [PMID 12421765, 17145710]; SEMA4A [PMID 17318185]; MAGI3 (Y2H) [PMID 17145710]; ARHGEF11 (Y2H) [PMID 12421765, 17145710]